Target: MORC4
Organism: Homo sapiens
Identifier: Q8TE76
Protein name: MORC family CW-type zinc finger protein 4

Regulation collected from pathway and interaction resources:
- Binding partners, no direction known: SKIL [HPRD, SPIKE; PMID 15231748]; STAT3 [InnateDB, Lit-BM-17; PMID 21988832]

Intercellular roles and location: intracellular